Pathway figure: Network-based analysis of IPF-related proteins identified by SB
Paper: Subset binding enables detection of multimodal patient subgroup patterns and drug target discovery in idiopathic pulmonary fibrosis. Yayoi Natsume-Kitatani, et al. Brief Bioinform. 2026 Mar;27(2). PMC13076932, F5
Candidate Homo sapiens genes, from OCR of the figure and alias matching: GATA2, RAN, AGRN, CNP, MRPS17, MIF, PTPN6, FHL1, LYN, CAPN1, PPL, NCAN, ABL1, TF, HIF1A, ESR1, STAT3, SRC, FLT3, CCND1, NOS2, CCR2, PRKAA1, MKNK1, MMP14, TH, IH

Caption: Network-based analysis of IPF-related proteins identified by SB. A functional interaction network constructed using proteins associated with IPF-related clinical items detected via SB. Nodes represent proteins and edges denote known functional associations. a) Functional network of SB-identified proteins and hub proteins obtained by TargetMine. The color and shape of nodes correspond to molecular categories (e.g. transcription factors, SB-derived proteins referred as initial genes). See figure key for details. High-confidence (HC) PPI; PPIs that were supported by at least two different experimental methods or two independent publications. High-confidence direct physical (HCDP) PPI; PPIs were defined as a subset of the high-confidence PPIs that were annotated as physical interaction by data sources, or the supported by experiments, such as yeast two-hybrid assays, that can detect direct physical interactions. b) Subnetwork linking IPF and SB-identified proteins. This figure shows a subnetwork extracted from the full network shown in Fig. 5a, consisting of the IPF node, proteins directly connected to IPF, and the proteins identified by SB that are connected to those IPF-associated proteins. The edge style represents the confidence level of the protein–protein interactions (PPI, HC PPI, HCDP PPI). c) Regulatory pathway network of core molecules by IPA. The regulatory network that contains the core molecules was obtained by IPA analysis. The core molecules identified by SB are positioned in close proximity within the regulatory network. The network implies potential importance in the clinical features that are observed in IPF. Node shape: molecular classes. d) Upstream regulatory cascade of SB-identified proteins, targetable tyrosine kinases and ponatinib. This cascade diagram illustrates the upstream regulators of the core proteins identified by SB. The SB-identified core molecules are shown to be regulated by several common tyrosine kinases, indicating that these kinases may serve as potential therapeutic targets. Furthermore, existing knowledge reveals that these tyrosine kinases are targets of ponatinib. In c) and d), Node shape: molecular classes. Node color: predicted activation state inferred by IPA (orange: activated, blue: inhibited). Solid lines represent direct molecular interactions, whereas dashed lines indicate indirect relationships. Arrowheads denote activation, and blunt-ended lines denote inhibition. SB-identified core molecules are highlighted with bold outlines
